Organism: Homo sapiens

Regulation collected from pathway and interaction resources:
- RAF1 (RAF proto-oncogene serine/threonine-protein kinase) acts on [this gene product] [BioGRID, CancerCellMap, DIP, DOMINO, HINT, HPRD, InnateDB, IntAct, Lit-BM-17, NetPath, PhosphoPoint, SPIKE; PMID 10887184, 16803888, 16916524, 25684575, 7969158, 12173045, 7523381, 18073111, 20080631, 20133694, 24929361, 9261098, 18273062, 19222999, 10369681, 10545207, 10783161, 10922060, 11733498, 12379659, 12391160, 12620389, 14654780, 14724584, 15031288, 15688026, 15705808, 16041367, 16214894, 16573649, 19063885, 19696784, 20178605, 20361980, 22169110, 22605333, 30481304, 30639242, 32086379, 34356620, 34591612, 34591642, 7862125, 8332187, 8332195, 8530446, 8628317, 8670882, 9144171, 9150145, 9154803, 9523700, 16301319, 7730360, 8035810, 8911690, 9099670, 10882715, 15664191, 26721396, 11313862, 19914712, 17145710]
- SOS1 (Son of sevenless homolog 1) activates [this gene product] [ACSN, Adhesome, BioGRID, DIP, DOMINO, HINT, HPRD, IntAct, KEGG, KEGG-MEDICUS, Lit-BM-17, SIGNOR, SPIKE, SignaLink3, Wang; PMID 17496910, 17673906, 10208427, 10592173, 12628188, 15507210, 17084389, 18454158, 19141281, 9447984, 9690470, 20133692, 24550516, 25695162, 29444450, 29856609, 30205005, 30258545, 32673492, 37067463, 11560935, 26721396, 23132018, 16713569, 10913276, 23331499]
- RASA1 (Ras GTPase-activating protein 1) inhibits (majority of sources) or activates [this gene product] [ACSN, Adhesome, BioGRID, HINT, HPRD, KEGG, KEGG-MEDICUS, Lit-BM-17, SIGNOR, SPIKE, SignaLink3, Wang; PMID 10769036, 18829532, 8360177, 8537347, 10592173, 11389730, 1904555, 7628625, 9219684, 26721396, 2833817, 8663024, 10394594, 16713569, 23331499]
- BRAF (Serine/threonine-protein kinase B-raf) acts on [this gene product] [BioGRID, DIP, HINT, HPRD, InnateDB, IntAct, Lit-BM-17, PhosphoPoint, SPIKE; PMID 7706312, 24441586, 26165597, 8668348, 10545207, 16803888, 22605333, 33961781, 34591642, 9154803, 35512704, 17145710]
- PIK3CA (Phosphatidylinositol 4,5-bisphosphate 3-kinase catalytic subunit alpha isoform) activates [this gene product] [Adhesome, BioGRID, HINT, HPRD, InnateDB, Lit-BM-17, NetPath; PMID 10592173, 10783161, 14724584, 17540175, 24412244, 8665852, 9113989, 9150145, 9931431, 8052307, 11313862]
- RIN1 (Ras and Rab interactor 1) activates (majority of sources) or inhibits [this gene product] [DIP, HINT, HPRD, InnateDB, IntAct, Lit-BM-17, SIGNOR, SPIKE, Wang; PMID 24441586, 9144171, 10545207, 11784866, 15031288, 15886098, 33961781, 34591612, 34591642, 7862125, 17145710]
- SHOC2 (Leucine-rich repeat protein SHOC-2) acts on [this gene product] [ACSN, CancerCellMap, HINT, HPRD, InnateDB, Lit-BM-17, SPIKE; PMID 11023813, 11226259, 17496910, 19289794, 19541618, 19565474, 10783161, 16301319, 9674433, 17145710]
- ARAF (Serine/threonine-protein kinase A-Raf) acts on [this gene product] [DIP, HINT, HPRD, InnateDB, IntAct, PhosphoPoint, SPIKE; PMID 24441586, 10545207, 12620389, 34591612, 34591642, 17145710]
- JUN (Transcription factor Jun) acts on [this gene product] [ACSN; PMID 11274345, 12738796, 17439715, 18039929, 20506250, 8545107]
- NF1 (Neurofibromin) inhibits (majority of sources) or activates [this gene product] [HINT, HPRD, InnateDB, IntAct, KEGG, SIGNOR, SPIKE, Wang; PMID 26635368, 30655611, 8628317, 19777070, 24431436, 19718661]
- SRC (Proto-oncogene tyrosine-protein kinase Src) activates (majority of sources) or inhibits [this gene product] [Adhesome, DOMINO, HPRD, KEGG, KEGG-MEDICUS, PhosphoPoint, PhosphoSite, SIGNOR, SPIKE, Wang, iPTMnet; PMID 12695509, 9020108, 25157176, 33413561, 9626657]
- ABL2 (Tyrosine-protein kinase ABL2) acts on [this gene product] [PhosphoPoint, PhosphoSite, SPIKE, iPTMnet; PMID 25999467, 26866052, 15886098, 17145710]
- GRB2 (Growth factor receptor-bound protein 2) activates [this gene product] [ACSN, Adhesome, HPRD, SPIKE, Wang; PMID 17496910, 17673906, 11352655, 16713569]
- MAPK14 (Mitogen-activated protein kinase 14) acts on [this gene product] [ACSN; PMID 11274345, 12738796, 15187187, 18039929]
- MAPK8 (Mitogen-activated protein kinase 8) acts on [this gene product] [Adhesome, DIP, HPRD, PhosphoPoint, SPIKE; PMID 11525649, 16810318, 8137421, 16713569]
- SOS2 (Son of sevenless homolog 2) activates [this gene product] [ACSN, HPRD, KEGG-MEDICUS, SIGNOR, Wang; PMID 17496910, 17673906, 12628188, 21779497]
- SPRY1 (Protein sprouty homolog 1) inhibits [this gene product] [ACSN, Wang; PMID 11447289, 11997436, 15173823, 17496910]
- SPRY2 (Protein sprouty homolog 2) inhibits [this gene product] [ACSN, Wang; PMID 11447289, 11997436, 15173823, 17496910]
- BCL2 (Apoptosis regulator Bcl-2) acts on [this gene product] [ACSN, HPRD; PMID 12040186, 8929532, 10490827]
- CBL (E3 ubiquitin-protein ligase CBL) acts on [this gene product] [ACSN, Adhesome; PMID 10514377, 17635922, 18048363]
- FNTB (Protein farnesyltransferase subunit beta) activates [this gene product] [HPRD, SIGNOR; PMID 15451670, 2217184, 24294527]
- PLCE1 (1-phosphatidylinositol 4,5-bisphosphate phosphodiesterase epsilon-1) activates or inhibits [this gene product] [HINT, HPRD, InnateDB, NetPath, SIGNOR, Wang; PMID 11022048, 16483931, 11022047]
- VAV1 (Proto-oncogene vav) activates [this gene product] [Adhesome, HPRD, InnateDB, SPIKE, Wang; PMID 8289830, 8554611, 16713569]
- EGFR (Epidermal growth factor receptor) activates [this gene product] [ACSN, KEGG, Wang; PMID 17496910, 17673906]
- ERBB2 (Receptor tyrosine-protein kinase erbB-2) activates [this gene product] [ACSN, Wang; PMID 17496910, 17673906]
- ERBB3 (Receptor tyrosine-protein kinase erbB-3) activates [this gene product] [ACSN, Wang; PMID 17496910, 17673906]
- FNTA (Protein farnesyltransferase/geranylgeranyltransferase type-1 subunit alpha) activates [this gene product] [HPRD, SIGNOR; PMID 2217184, 24294527]
- FYN (Tyrosine-protein kinase Fyn) acts on [this gene product] [Adhesome, HINT, HPRD, PhosphoPoint, SPIKE; PMID 12695509, 30655611]
- RASGRP4 (RAS guanyl-releasing protein 4) activates [this gene product] [HINT, HPRD, Wang; PMID 28952923, 11880369]
- SHC1 (SHC-transforming protein 1) acts on [this gene product] [ACSN; PMID 17496910, 17673906]
- TIAM1 (Rho guanine nucleotide exchange factor TIAM1) activates [this gene product] [Adhesome, HPRD, InnateDB, Wang; PMID 12134164, 16203995]
- ZDHHC9 (Palmitoyltransferase ZDHHC9) activates [this gene product] [SIGNOR, SPIKE; PMID 16000296, 21779492]
- AGTR1 (Type-1 angiotensin II receptor) acts on [this gene product] [HPRD, Ramilowski2015; PMID 8753867]
- ARHGEF6 (Rho guanine nucleotide exchange factor 6) activates [this gene product] [Adhesome; PMID 10592173]
- DAB2IP (Disabled homolog 2-interacting protein) inhibits [this gene product] [SIGNOR, Wang; PMID 27858941]
- GNAQ (Guanine nucleotide-binding protein G(q) subunit alpha) activates [this gene product] [KEGG, SIGNOR; PMID 9235901]
- GOLGA7 (Golgin subfamily A member 7) activates [this gene product] [SIGNOR; PMID 16000296]
- GSK3B (Glycogen synthase kinase-3 beta) acts on [this gene product] [PhosphoSite, iPTMnet; PMID 22494971]
- ICMT (Protein-S-isoprenylcysteine O-methyltransferase) acts on [this gene product] [HPRD, HPRD-phos; PMID 12750467]
- INSR (Insulin receptor) activates [this gene product] [Adhesome, HPRD, PhosphoPoint, Wang; PMID 3109943]
- IRAK1 (Interleukin-1 receptor-associated kinase 1) acts on [this gene product] [HPRD, InnateDB, PhosphoPoint; PMID 11744690]
- IRAK2 (Interleukin-1 receptor-associated kinase-like 2) acts on [this gene product] [HPRD, InnateDB, PhosphoPoint; PMID 11744690]
- MAP2K1 (Dual specificity mitogen-activated protein kinase kinase 1) acts on [this gene product] [HPRD, PhosphoPoint; PMID 7969158]
- NIBAN2 (Protein Niban 2) activates [this gene product] [SIGNOR; PMID 26721396]
- PDGFB (Platelet-derived growth factor subunit B) inhibits [this gene product] [HPRD, Wang; PMID 10485711]
- PRKCA (Protein kinase C alpha type) activates [this gene product] [Adhesome, KEGG, Wang; PMID 10592173]
- PRKCI (Protein kinase C iota type) acts on [this gene product] [HPRD, PhosphoPoint; PMID 10848576]
- PRKCZ (Protein kinase C zeta type) activates [this gene product] [HPRD, PhosphoPoint, Wang; PMID 15721486]
- PTPN11 (Tyrosine-protein phosphatase non-receptor type 11) activates [this gene product] [SIGNOR, Wang; PMID 26617336]
- RAPGEF5 (Rap guanine nucleotide exchange factor 5) activates [this gene product] [SIGNOR; PMID 19201597]
- RAPGEF6 (Rap guanine nucleotide exchange factor 6) activates [this gene product] [SIGNOR; PMID 19201597]
- RASA4 (Ras GTPase-activating protein 4) inhibits [this gene product] [ACSN, KEGG-MEDICUS, Wang; PMID 16488589]
- RASGEF1A (Ras-GEF domain-containing family member 1A) activates [this gene product] [SIGNOR; PMID 19201597]
- RASGEF1B (Ras-GEF domain-containing family member 1B) activates [this gene product] [SIGNOR; PMID 19201597]
- RASGEF1C (Ras-GEF domain-containing family member 1C) activates [this gene product] [SIGNOR; PMID 19201597]
- RASGRP1 (RAS guanyl-releasing protein 1) activates [this gene product] [HPRD, KEGG, Wang; PMID 9582122]
- TLR9 (Toll-like receptor 9) acts on [this gene product] [HPRD, Ramilowski2015; PMID 12867418]
- TP53 (Cellular tumor antigen p53) activates [this gene product] [SPIKE; PMID 18431400]
- UBIAD1 (UbiA prenyltransferase domain-containing protein 1) inhibits [this gene product] [SIGNOR; PMID 30518913]
- Signalling regulators without a cited paper, each acts on [this gene product]: ABL1 [PhosphoSite, iPTMnet]; C3W5P5 [Ramilowski2015]
- Signalling regulators without a cited paper, each activates [this gene product]: ACVRL1, ALK, ARHGAP35, CALML6, CMC1, CSF2RB, FLG, GATA1, IFNGR1, MOK, NCOA1, PRKACA [KEGG]; AGER [KEGG, KEGG-MEDICUS]; AR, BTK, CALM1, CALM2, CALM3, CAMK1G, CAMK2B, CSF1, CSF1R, EGF, F2R, F2RL3, FPR1, FRS2, FRS3, GAB1, GNA15, GNAI2, GNAI3, GNAO1, GNAZ, GNG2, GRAP2, IFNB1, IGF1, IL2, IL2RA, IL2RB, IL2RG, INS, IRS1, ITGA6, ITGB4, JAK1, JAK2, JAK3, KITLG, LCK, LPAR3, MET, NGF, NGFR, NTF3, NTRK3, PDGFRA, PDGFRB, PELP1, PIK3C2G, PRKCB, PRKCD, PRKCE, PRKCG, PRKCH, PRKCQ, PTK2, RANBP9, RAPGEF2, RASGRF2, RET, SH2B1, SH2B2, SOCS1, SOCS3, VAV2, VAV3 [Wang]; FGFR1, GNAI1, HGF, IGF1R, KIT, RASGRF1, RASGRP2, RASGRP3 [KEGG, Wang]
- Signalling regulators without a cited paper, each inhibits [this gene product]: ARAP1, ARAP2, ARFGAP1, ARFGAP3, ARHGAP1, ARHGAP4, ARHGAP5, ARHGAP6, ASAP1, ASAP2, CHN1, DOK1, DOK2, EFNB1, EFNB2, EFNB3, EPHB1, GAB2, GNB1, GNGT1, INPP5D, LGALS3, NCF2, NCK1, PAQR5, RABGEF1, RALBP1, SPRY3, SPRY4, SYNGAP1 [Wang]; CUL3+LZTR1, NF1+SPRED1, NF1+SPRED2, RASA3 [KEGG-MEDICUS]; EPHB2 [KEGG, Wang]; MAPK1, RPS6KA6 [KEGG]; RASA2 [KEGG, KEGG-MEDICUS, Wang]; RASAL1 [KEGG-MEDICUS, Wang]
- SP1 (Transcription factor Sp1) induces transcription of [this gene product] [ExTRI, HOCOMOCO, NTNU.Curated, RegNetwork, TRED, TRRUST, DoRothEA confidence A; PMID 11559711, 1776841, 21931711, 3012774, 8027084, 8106522, 8208618]
- TP53 (Cellular tumor antigen p53) activates (majority of sources) or inhibits [this gene product] [DoRothEA-reviews, ExTRI, NTNU.Curated, RegNetwork, TFactS, TRED, TRRUST, DoRothEA confidence A; PMID 11127813, 21552926, 21552928, 9662334]
- BTG2 (Protein BTG2) represses transcription of [this gene product] [TRRUST; PMID 20197462]
- MAZ (Myc-associated zinc finger protein) induces transcription of [this gene product] [ExTRI, TRRUST, DoRothEA confidence D; PMID 21931711]
- Transcription factors without a cited paper, each regulates transcription of [this gene product]: TFAP2A [HOCOMOCO, RegNetwork, TRED, DoRothEA confidence C]
- hsa-let-7a targets the mRNA of [this gene product] [miRTarBase, miRecords; PMID 18083101, 21252116, 24092860, 20005451]
- hsa-miR-143 targets the mRNA of [this gene product] [miRTarBase; PMID 21276449, 25477374]
- hsa-let-7b-5p targets the mRNA of [this gene product] [miRTarBase; PMID 21252116]
- hsa-miR-1184 targets the mRNA of [this gene product] [miRTarBase; PMID 34234808]
- hsa-miR-139 targets the mRNA of [this gene product] [miRTarBase; PMID 24158791]
- hsa-miR-181a-5p targets the mRNA of [this gene product] [miRTarBase; PMID 21167132]
- hsa-miR-181d-5p targets the mRNA of [this gene product] [miRTarBase; PMID 22207524]
- hsa-miR-663a targets the mRNA of [this gene product] [miRTarBase; PMID 23953123]
- Small molecules without a cited paper, each acts on [this gene product]: 10288191, 11626560, 11707110, 135410875, 148124, 25102847, 2733335, 3062316, 36314, 3657, 42611257, 44462760, 448537, 50922675, 51039094, 5284616, 56649450, 60750, 6442177, 71731823 [CancerDrugsDB]
- Dephosphorylation at Tyr32 by PTPN11 [SIGNOR; PMID 26617336]
- Phosphorylation at Tyr32 by PTPN11 [SIGNOR; PMID 26617336]; SRC [PhosphoSite, SIGNOR; PMID 25157176]
- Phosphorylation at Tyr64 by SRC [PhosphoSite]
- Phosphorylation at Tyr96 by SRC [PhosphoSite]
- Phosphorylation at Tyr137 by ABL1 [PhosphoSite]; ABL2 [PhosphoSite]
- Phosphorylation at Thr144 by GSK3B [PhosphoSite]
- Phosphorylation at Thr148 by GSK3B [PhosphoSite]
- Phosphorylation at Ser183 by GSK3B [PhosphoSite]
- Methylation at Cys186 by ICMT [HPRD; PMID 12750467]
- Binding partners, no direction known: CDC25A [DIP, HPRD; PMID 7744247]; DGKZ [HPRD, InnateDB; PMID 11257115]; GPSM2 [HPRD, InnateDB; PMID 12748287]; [this gene product] [HINT, NetPath; PMID 11320243, 16483931, 20131908, 23967305, 2406906, 2448879, 28952923, 29033317, 29282294, 31390567, 33976200, 35202574, 38297137, 38589574, 9628477, 11022048, 11313862, 19914712, 7523381, 7744823, 8550624]; IKZF3 [HPRD, InnateDB, Lit-BM-17; PMID 10369681]; ITSN1 [HPRD, InnateDB; PMID 12970366]; PDE6D [HINT, HPRD, InnateDB, Lit-BM-17; PMID 11786539, 11980706]; RALA [DOMINO, HINT, SPIKE; PMID 19222999, 11786539]; RAP1GDS1 [HINT, HPRD, HuRI, InnateDB, IntAct, Lit-BM-17; PMID 11948427, 33961781, 32296183]; RAPGEF1 [Adhesome, HPRD; PMID 10514505]; RASIP1 [HPRD, InnateDB, Lit-BM-17; PMID 15031288]; RASSF2 [HPRD, InnateDB; PMID 12732644]; RGL1 [DIP, HINT, HPRD, IntAct, SPIKE; PMID 24441586, 33961781, 10545207, 20936779, 17145710]; RGL2 [HINT, HPRD, InnateDB, IntAct, Lit-BM-17, SPIKE; PMID 15031288, 34591612, 34591642, 8939933, 20936779]; RGL4 [BioGRID, HINT, HPRD, Lit-BM-17; PMID 12874025, 9154803]; RGS14 [DIP, InnateDB; PMID 24441586, 23250758]; RHOD [HPRD, InnateDB; PMID 15187129]; SNX17 [DIP, HINT; PMID 21512128, 23382219]; TTC1 [HPRD, InnateDB; PMID 12748287]; ZHX2 [BioGRID, HINT, Lit-BM-17; PMID 11205744, 17533377, 15824104]

Intercellular roles and location: cell surface, cell surface ligand, extracellular, intracellular, plasma membrane, transmembrane
SIGNOR pathways: EGFR Signaling; GPCR_HCC; Glioblastoma Multiforme; Hepatocellular Tumor; Insulin Signaling; Integrin Signaling; Macropinocytosis ; Mitochondrial dynamics in T cell exhaustion; Non-small-cell lung cancer (NSCLC); Noonan syndrome; Oxytocin signaling; PI3K/AKT Signaling; T cell activation; VEGF Signaling
NetPath pathways: Advanced glycation end-products (AGE/RAGE); Alpha6 Beta4 Integrin; Androgen receptor (AR); B cell receptor (BCR); Brain-derived neurotrophic factor (BDNF); Epidermal growth factor receptor (EGFR); Fibroblast growth factor-1 (FGF1); Follicle-stimulating hormone (FSH); Gastrin; Interleukin-11 (IL-11); Interleukin-3 (IL-3); Interleukin-5 (IL-5); Interleukin-6 (IL-6); Kit Receptor; Oncostatin-M (OSM); Prolactin; T Cell Receptor (TCR); Thyroid-stimulating hormone (TSH)
SignaLink pathways: B-cell receptor; Innate immune pathways; Receptor tyrosine kinase

Target: HRAS
Identifier: P01112
Protein name: GTPase HRas